# Myopathies, Nemaline
Organism: Homo sapiens
Source: DisGeNet, disease

Members (7):
ACTA1, CFL2, KLHL41, LMOD3, NEB, TPM2, TPM3